Curated chemical-gene interactions, Comparative Toxicogenomics Database
Organism: organism not stated

The compound results in decreased expression of mRNA:
- CCL2, CCL5, IL6 (PMID 27436852)
- MYC (PMID 26983878)

The compound results in decreased expression of:
- ASCL1 (PMID 26253517)

The compound results in decreased expression of protein:
- MYC (PMID 26983878)

Interactions in context:
- the compound inhibits the reaction [BRD4 protein binds to ASCL1 enhancer] (PMID 26253517)
- the compound inhibits the reaction [1,4-diaminocyclohexane analog promotes the reaction [BRD4 protein binds to GLI1 protein]] (PMID 24973920)
- the compound inhibits the reaction [1,4-diaminocyclohexane analog promotes the reaction [BRD4 protein binds to GLI2 protein]] (PMID 24973920)
- the compound inhibits the reaction [MYC protein binds to EZH2 promoter] (PMID 26939702)
- the compound inhibits the reaction [1,4-diaminocyclohexane analog results in increased expression of GLI1 mRNA] (PMID 24973920)
- the compound inhibits the reaction [1,4-diaminocyclohexane analog results in increased expression of GLI2 mRNA] (PMID 24973920)
- the compound inhibits the reaction [1,4-diaminocyclohexane analog results in increased expression of PTCH1 mRNA] (PMID 24973920)

Effects on cell and tissue processes:
- the compound results in decreased cell population proliferation, in Lung, Cell Line, Tumor (PMID 26253517)
- the compound results in increased release from viral latency, in Cell Line (PMID 23041316)
- prostratin promotes the reaction [the compound results in increased release from viral latency], in Cell Line (PMID 23041316)

Compound: (+)-JQ1 compound (MeSH C561695)
